A compound

## Properties
* Formula: C15H10N2O3
* Exact mass: 266.0691
* Mol weight: 266.25

## Reactions
* 2,3-Dihydroxycarbamazepine <=> this compound (R08316)

## Pathways
* Drug metabolism - cytochrome P450 (map00982)

This compound is Carbamazepine-o-quinone.
KEGG compound C16606

## Cross-references
* PubChem: 51090932
* ChEBI: 80601
* J-GLOBAL: J2.804.058J
